THUMPD1 (Homo sapiens): relations recorded in Comparative Toxicogenomics Database
Gene-to-gene relations here were derived automatically, often by joining two papers through a shared chemical. They need not mean that one gene acts on the other.

THUMPD1 has its expression controlled by FGF2 [PMID 37664457].
THUMPD1 has its state changed by OGA.
THUMPD1 is affected by 17beta-estradiol [PMID 20660070]; 17beta-hydroxy-5alpha-androstan-3-one [PMID 29581250]; 4,4'-sulfonyldiphenol [PMID 34186270]; 5-aza-2'-deoxycytidine [PMID 19194470]; 5-azacytidine [PMID 19194470]; CGP 52608 [PMID 28238834]; FR900359 [PMID 37730182]; Resveratrol [PMID 23557933]; Selenium [PMID 19244175]; aristolochic acid A [PMID 33212167]; benzo[a]pyrene [PMID 27901495]; bisphenol A [PMID 33376534, 34186270, 37567409]; caffeine [PMID 35688186]; cyclosporin A [PMID 22147139]; dicrotophos [PMID 28302478]; enzyme inhibitor [PMID 23301498]; progesterone [PMID 20660070]; ribonucleotide; trichostatin A [PMID 28542535]; valproic acid [PMID 23179753].
THUMPD1 is in a complex with RORA.